(R)-pantothenate biosynthesis in Bacillus licheniformis (strain ATCC 14580 / DSM 13 / JCM 2505 / CCUG 7422 / NBRC 12200 / NCIMB 9375 / NCTC 10341 / NRRL NRS-1264 / Gibson 46)

Class: Cofactor biosynthesis

Sub-pathway: (R)-pantoate from 3-methyl-2-oxobutanoate
Step 1 of 2: 3-methyl-2-oxobutanoate hydroxymethyltransferase, gene panB (BLi02378), UniProt Q65I56, EC 2.1.2.11
  (6R)-5,10-methylene-5,6,7,8-tetrahydrofolate + 3-methyl-2-oxobutanoate + H2O = 2-dehydropantoate + (6S)-5,6,7,8-tetrahydrofolate [RHEA:11824]
  Cofactors: Mg(2+)
  Location: Cytoplasm
  Function: Catalyzes the reversible reaction in which hydroxymethyl group from 5,10-methylenetetrahydrofolate is transferred onto alpha-ketoisovalerate to form ketopantoate.
  Evidence for the pathway: by sequence model

Sub-pathway: beta-alanine from L-aspartate
Step 1 of 1: Aspartate 1-decarboxylase, gene panD (BLi02376), UniProt Q65I58, EC 4.1.1.11
  L-aspartate + H(+) = beta-alanine + CO2 [RHEA:19497]
  Cofactors: pyruvate
  Location: Cytoplasm
  Function: Catalyzes the pyruvoyl-dependent decarboxylation of aspartate to produce beta-alanine.
  Evidence for the pathway: by sequence model

Sub-pathway: (R)-pantothenate from (R)-pantoate and beta-alanine
Step 1 of 1: Pantothenate synthetase, gene panC (BLi02377), UniProt Q65I57, EC 6.3.2.1
  (R)-pantoate + beta-alanine + ATP = (R)-pantothenate + AMP + diphosphate + H(+) [RHEA:10912]
  Location: Cytoplasm
  Evidence for the pathway: by sequence model
